Organism: Escherichia coli O17:K52:H18 (strain UMN026 / ExPEC)

Sub-pathway: CDP-diacylglycerol from sn-glycerol 3-phosphate
Step 1 of 3: Glycerol-3-phosphate acyltransferase, gene plsB (ECUMN_4575), UniProt B7NFY5, EC 2.3.1.15
  sn-glycerol 3-phosphate + an acyl-CoA = a 1-acyl-sn-glycero-3-phosphate + CoA [RHEA:15325]
  Location: Cell inner membrane; Peripheral membrane protein; Cytoplasmic side
  Evidence for the pathway: by sequence model

Pathway: CDP-diacylglycerol biosynthesis (phospholipid metabolism) in Escherichia coli O17:K52:H18 (strain UMN026 / ExPEC).
